# ZNF215 (zinc finger protein 215)

Organism: Homo sapiens
Source: CollecTRI2
Regulator class: DNA-binding transcription factor
Content: signed links from curated resources and from text mining of abstracts (ExTRI2); counts in brackets are statements of an increase or a decrease

Targets with no sign in the literature, given a positive sign by the database's default rules (1):
- SMPD1 (sphingomyelin phosphodiesterase 1): ExTRI2; PMID 35617710
